Pathway: LPS lipid A biosynthesis
Organism: Kosmotoga olearia (strain ATCC BAA-1733 / DSM 21960 / TBF 19.5.1)

Class: Bacterial outer membrane biogenesis

Member: Bifunctional protein GlmU, gene glmU (Kole_1734), UniProt C5CFS2, EC 2.7.7.23, 2.3.1.157
  alpha-D-glucosamine 1-phosphate + acetyl-CoA = N-acetyl-alpha-D-glucosamine 1-phosphate + CoA + H(+) [RHEA:13725]
  N-acetyl-alpha-D-glucosamine 1-phosphate + UTP + H(+) = UDP-N-acetyl-alpha-D-glucosamine + diphosphate [RHEA:13509]
  Cofactors: Mg(2+)
  Location: Cytoplasm
  Evidence for the pathway: by sequence model
